linoleoyl ethanolamide (Homo sapiens): relations recorded in HumanCyc
Pathway Commons derived these pairs by rule from the database's reactions. Any PMIDs belong to those reactions, and may not test the pair.

linoleoyl ethanolamide is used to produce ethanolaminium(1+); linoleate.